Reaction: (13Z,16Z)-docosadienoyl-CoA + (R)-carnitine = (13Z,16Z)-docosadienoylcarnitine + CoA
Mass and charge balanced.

The same reaction in each source database:
- BiGG: Coenzyme A + H+ + 13Z,16Z-Docosadienoylcarnitine = L-Carnitine + 13Z,16Z-Docosadienoyl Coenzyme A

Names: Carnitine O-Palmitoyltransferase; Carnitine O-Acetyltransferase

Source identifiers: BiGG HMR_2771, BiGG HMR_2773
MetaNetX MNXR158600
